OPRL1
Organism: Homo sapiens
Identifier: P41146
Protein name: Nociceptin receptor

Regulation collected from pathway and interaction resources:
- PNOC (Prepronociceptin) activates OPRL1 [BioGRID, CellChatDB, CellPhoneDB, CellTalkDB, EMBRACE, Fantom5, Guide2Pharma, HINT, HPMR, HPRD, Lit-BM-17, Ramilowski2015, SPIKE, STRING, Wang, connectomeDB2020, iTALK, scConnect; PMID 10369464, 10692489, 11097863, 12070757, 12967935, 22827708, 7481766, 8849681, 29934561, 34724150, 36638794, 23597562, 16189514, 9353393, 9413015]
- GRK2 (G protein-coupled receptor kinase 2) acts on OPRL1 [PhosphoSite; PMID 30914485]
- GRK3 (G protein-coupled receptor kinase 3) acts on OPRL1 [PhosphoSite, iPTMnet; PMID 23086955]
- PENK (Proenkephalin-A) activates OPRL1 [CA1, CellChatDB, Cui2007, Wang; PMID 15082510]
- Signalling regulators without a cited paper, each acts on OPRL1: PDYN, POMC [CellChatDB]
- Phosphorylation at Ser346 by GRK2 [PhosphoSite]; GRK3 [PhosphoSite]
- Phosphorylation at Ser351 by GRK2 [PhosphoSite]; GRK3 [PhosphoSite]
- Phosphorylation at Thr362 by GRK2 [PhosphoSite]; GRK3 [PhosphoSite]
- Phosphorylation at Ser363 by GRK2 [PhosphoSite]; GRK3 [PhosphoSite]

Intercellular roles and location: adhesion, cell adhesion, cell surface, extracellular, intracellular, plasma membrane, plasma membrane transmembrane, receptor, transmembrane